Caption: The sphingolipid metabolic pathway. De novo biosynthesis begins with the condensation of serine and palmitoyl-CoA and various fatty acyl-CoAs. Ceramide can be generated through (a) de novo biosynthesis, (b) degradation of sphingomyelin (SM) or glucosyl-ceramides and galactosyl-ceramides, or (c) acylation of sphingosine (SPH). Ceramide can be phosphorylated into ceramide-1-phosphate (C1P) or hydrolyzed to form SPH, which is phosphorylated into sphingosine-1-phosphate (S1P). S1P can be either dephosphorylated to form SPH or irreversibly cleaved into phosphoethanolamine and hexadecenal. SPT denotes serine palmitoyltransferase.
Paper: Nuclear Sphingolipid Metabolism. Natasha C. Lucki, et al. Annu Rev Physiol. ;74:131-151. PMC3981831, F1
Pathway figure: The sphingolipid metabolic pathway
